NSD2 (nuclear receptor binding SET domain protein 2)
Homo sapiens, HTRIdb

Content: experimentally verified transcription factor binding to human genes, grouped by technique and paper

Chromatin Immunoprecipitation, PMID 19340300 (1):
- CDKN2A (cyclin dependent kinase inhibitor 2A)
